MNXR118276: glycerol-3-phosphate 2-O-acyltransferase

Reaction: 2-docosanoyl-sn-glycero-3-phosphate + CoA = sn-glycerol 3-phosphate + docosanoyl-CoA
Mass and charge balanced.
Compounds:
- 2-docosanoyl-sn-glycero-3-phosphate (MNXM114586; slm:000043267), C25H49O7P, charge -2, SMILES CCCCCCCCCCCCCCCCCCCCCC(=O)O[C@H](CO)COP(=O)([O-])[O-]
- CoA (MNXM727276; chebi:57287), C21H32N7O16P3S, charge -4, SMILES CC(C)(COP(=O)([O-])OP(=O)([O-])OC[C@H]1O[C@@H](N2C=NC3=C2N=CN=C3N)[C@H](O)[C@@H]1OP(=O)([O-])[O-])[C@@H](O)C(=O)NCCC(=O)NCCS
- sn-glycerol 3-phosphate (MNXM66; chebi:57597), C3H7O6P, charge -2, SMILES O=P([O-])([O-])OC[C@H](O)CO
- docosanoyl-CoA (MNXM726559; chebi:65059), C43H74N7O17P3S, charge -4, SMILES CCCCCCCCCCCCCCCCCCCCCC(=O)SCCNC(=O)CCNC(=O)[C@H](O)C(C)(C)COP(=O)([O-])OP(=O)([O-])OC[C@H]1O[C@@H](N2C=NC3=C2N=CN=C3N)[C@H](O)[C@@H]1OP(=O)([O-])[O-]
EC numbers: 2.3.1.198 (glycerol-3-phosphate 2-O-acyltransferase)

The same reaction in each source database:
- MetaCyc RXN-13736: docosanoyl-CoA + sn-glycerol 3-phosphate = coenzyme A + 2-docosanoyl-glycerol 3-phosphate
- ModelSEED rxn44092: Glycerol-3-phosphate + Behenoyl-CoA = CoA + 1-lyso-docosanoyl-PA
